Text mining of the figure suggests these Homo sapiens genes: IFNG, BTN2A1, BTN3A1, TNF

Caption: 1.Toxoplasma infection upregulates host-cell mevalonate-pathway enzymes, leading to the accumulation of host cell isopentenyl pyrophosphate (IPP) promoting activation of BTN3A1/2A1 dual receptor. 2. Vγ9Vδ2 T cells recognize IPP-activated BTN3A1/2A1 leading to their activation and secretion of IFNγ and TNFα. 3. IFNγ stimulates infected cells by binding to the IFNγ receptor leading to upregulation of multiple interferon-stimulated genes that encode anti-parasitic effectors. 4. IL-12 and IL-1β get secreted by infected cells 5. IL-12 and IL-1β synergize with TNFα from Vγ9Vδ2 T cells to activate NK cells. 6. Activated NK cells secrete additional IFNγ thereby amplifying the anti-parasite response. Model was created in BioRender. Rodriguez, F. (2025) https://BioRender.com/8i8ocqt
Paper: The early human interferon gamma response to Toxoplasma gondii is driven by Vγ9Vδ2 T-cell sensing of host phosphoantigens and subsequent NK-cell activation. Felipe Rodriguez, et al. bioRxiv. 2025 Jun 17;21(12). PMC12262692, F6
Pathway figure: Accumulation of IPP through the mevalonate pathway activates BTN3A1 and coordinates VG9VD2 T-cell and NK-cell interferon gamma responses during Toxoplasma infection
